Improvement of the reprogramming process and replacement of c-Myc by small molecules and chemical compounds
Cellular reprogramming for clinical cartilage repair. Britta J.H. Driessen, et al. Cell Biol Toxicol. 2017;33(4):329-349. PMC5493710, F3

Improvement of the reprogramming process and replacement of c-Myc by small molecules and chemical compounds. c-Myc is normally involved in facilitation of MET via the transforming growth factor-β (TGF-β) pathway. As shown, the oncogene can be replaced by SB431542 and L-Myc, an Myc family member with lower transformation activity. Furthermore, the positive effects of valproic acid (VPA), vitamin C (VitC), wingless type-3a (WNT3A) and CHIR9902, a GSK3 inhibitor, on iPSC generation are depicted, as well as bone morphogenetic protein 4 (BMP-4) and its function as MET inducer. VPA improves cell proliferation and inhibits apoptosis through the suppression of the p16/p21 pathway (Zhai et al. ). Also, VPA directly activates the Oct4 promoter through stimulation of the PI3K/Akt/mTOR signalling pathway (Teng et al. ). VitC acts mainly through histone demethylases that reduce H3K36 methylation patterns. In addition, VitC-activated Jhdm1b has shown to cooperate with OCT4 in order to activate the miRNA 302/367 cluster which in PSCs is a downstream target of OCT4 (Barroso-delJesus et al. ) and increases reprogramming efficiency by promoting MET (Subramanyam et al. )

Possible Homo sapiens genes, matched automatically to the figure's text: BMP4, TGFBR1, WNT3A
